RSKR (Homo sapiens): relations recorded in Comparative Toxicogenomics Database
Pathway Commons computed the links between genes from records about chemicals. Many just mean that two genes share a chemical or a treatment in the cited papers.

RSKR has its expression controlled by NOG [PMID 27188386].
RSKR is affected by (-)-demecolcine [PMID 23649840]; 17beta-estradiol [PMID 31614463]; Delta(9)-tetrahydrocannabinol [PMID 32272438]; Lactic Acid [PMID 30851411]; N(alpha)-methyl-L-tryptophan [PMID 31054353]; Vincristine [PMID 23649840]; acrylamide [PMID 32763439]; aflatoxin B1 [PMID 27153756]; benzo[a]pyrene [PMID 27901495]; copper(II) sulfate [PMID 19549813]; dorsomorphin [PMID 27188386]; ethyl methanesulfonate [PMID 23649840]; formaldehyde [PMID 23649840]; leflunomide [PMID 28988120]; mercury dibromide [PMID 26272509, 27188386]; methyl methanesulfonate [PMID 23649840]; phenylmercury acetate [PMID 26272509, 27188386]; urethane [PMID 28818685]; valproic acid [PMID 23179753, 24383497, 24935251, 28001369, 29154799].